STIP1
Type: protein
Organism: Homo sapiens
Identifier: P31948
Protein name: Stress-induced-phosphoprotein 1

Curated causal relations that act on it:
1. CDK1 (Cyclin-dependent kinase 1) down-regulates the activity of STIP1 by phosphorylation at Thr198 (DEEEEIAtPPPPPPP), Thr332 (KSLAEHRtPDVLKKC), Ser189 (LLGVDLGsMDEEEEI).
  Evidence (PMID 14754904; Mus musculus, NIH-3T3 cell): Inactivation and phosphorylation mimicking of potential phosphorylation sites in mSTI1 altered the nuclear translocation. Mimicking of phosphorylation at the mSTI1 CKII phosphorylation site (S189E) promoted nuclear localization of mSTI1-EGFP. Mimicking phosphorylation at the cdc2 kinase phosphorylation site (T198E) promoted cytoplasmic localization of mSTI1-EGFP at the G1/S-phase transition,whereas removal of this site (T198A) promoted the nuclear localization of mSTI1-EGFP under the same conditions. A lower level of phosphorylation was observed for the double mutant, suggesting that T332 might also be phosphorylated by cdc2 kinase.
  Evidence (PMID 14754904; Mus musculus, NIH-3T3 cell): Inactivation and phosphorylation mimicking of potential phosphorylation sites in mSTI1 altered the nuclear translocation. Mimicking of phosphorylation at the mSTI1 CKII phosphorylation site (S189E) promoted nuclear localization of mSTI1-EGFP. Mimicking phosphorylation at the cdc2 kinase phosphorylation site (T198E) promoted cytoplasmic localization of mSTI1-EGFP at the G1/S-phase transition,whereas removal of this site (T198A) promoted the nuclear localization of mSTI1-EGFP under the same conditions.